Text mining of the figure suggests these Homo sapiens genes: CXCR4, APC, TCF7L2

Caption: Schematic models of signalling pathways used by SDF-1/CXCR4 and GLP-1/GLP-1R in the activation of beta catenin/TCF7L2-mediated transcriptional expression of genes involved in beta cell survival and proliferation a SDF-1 activation of WNT signalling. Upstream SDF-1/CXCR4 actions are transmitted to beta-catenin/TCF7L2 predominantly via action of PI3K/AKT, the inhibition of GSK3 by AKT and the resultant stabilisation of beta catenin. Beta-catenin/TCF7L2 activated by SDF-1 results in the transcription of genes involved in cell survival. A direct action of AKT on the stabilisation of beta-catenin has been suggested [, ], but remains conjectural. b GLP-1 activation of WNT signalling. Upstream GLP-1/GLP-1R actions are transmitted to beta-catenin/TCF7L2 via cAMP/PKA and the direct stabilisation of beta-catenin by PKA. PI3K/AKT and GSK3 are minimally or not at all involved in the GLP-1-mediated pathway. The actions of beta-catenin/TCF7L2 mediated by GLP-1 are primarily to activate the transcription of genes responsible for cell proliferation. APC, adenomatous polyposis coli; AXIN, axis inhibition protein; B-CAT, beta-catenin; E-CAD, epithelial cahedrin; DVL, dishevelled, dsh homologue 1; Gβγ, G protein beta subunits; Gαo, G protein alpha unit o; Gαs, G protein alpha unit s; Gαi, G protein alpha unit i; FZ, frizzled; LRP, low-density lipoprotein receptor-related protein; MEK, mitogen activated protein kinase; P, phosphorylation; Raf, v-raf-1 murine leukaemia viral oncogene homologue 1; Ras, rat sarcoma viral oncogene homologue
Paper: Stromal cell-derived factor-1 promotes survival of pancreatic beta cells by the stabilisation of beta-catenin and activation of transcription factor 7-like 2 (TCF7L2). Z. Liu, et al. Diabetologia. ;52(8):1589-1598. PMC4085163, Fig. 6
Pathway figure: Schematic models of signalling pathways used by SDF-1/CXCR4 and GLP-1/GLP-1R in the activation of beta catenin/TCF7L2-mediated transcriptional expression of genes involved in beta cell survival and proliferation a SDF-1 activation of WNT signalling
